DNA oxidative demethylase
Rhea reaction RHEA:30299

Enzyme classification: EC 1.14.11.33, DNA oxidative demethylase
Equation: a methylated nucleobase within DNA + 2-oxoglutarate + O2 = a nucleobase within DNA + formaldehyde + succinate + CO2
Left side:
- a methylated nucleobase within DNA: GENERIC:12192; reactive part methyl group (CHEBI:32875)
- 2-oxoglutarate [2-oxoglutarate(2−)]: CHEBI:16810; formula C5H4O5, charge -2; SMILES O=C([O-])CCC(=O)C(=O)[O-]
- O2 [dioxygen]: CHEBI:15379; formula O2, charge 0; SMILES O=O
Right side:
- a nucleobase within DNA: GENERIC:12193; reactive part H group (CHEBI:64428)
- formaldehyde: CHEBI:16842; formula CH2O, charge 0; SMILES C=O
- succinate [succinate(2−)]: CHEBI:30031; formula C4H4O4, charge -2; SMILES O=C([O-])CCC(=O)[O-]
- CO2 [carbon dioxide]: CHEBI:16526; formula CO2, charge 0; SMILES O=C=O
Reaction SMILES (left to right): *C.O=C([O-])CCC(=O)C(=O)[O-].O=O>>*[H].[H]C([H])=O.O=C([O-])CCC(=O)[O-].O=C=O
Status: approved, chemically balanced.
Gene Ontology function: GO:0035516 broad specificity oxidative DNA demethylase activity
Cross-references: EcoCyc RXN-12353; MetaCyc RXN-12353
General form of 4 reaction(s):
- an N(3)-methyl-2'-deoxycytidine in single-stranded DNA + 2-oxoglutarate + O2 = a 2'-deoxycytidine in single-stranded DNA + formaldehyde + succinate + CO2 + H(+) (RHEA:70435)
- an N(3)-methyl-2'-deoxycytidine in double-stranded DNA + 2-oxoglutarate + O2 = a 2'-deoxycytidine in double-stranded DNA + formaldehyde + succinate + CO2 + H(+) (RHEA:70439)
- an N(1)-methyl-2'-deoxyadenosine in double-stranded DNA + 2-oxoglutarate + O2 = a 2'-deoxyadenosine in double-stranded DNA + formaldehyde + succinate + CO2 + H(+) (RHEA:70443)
- an N(1)-methyl-2'-deoxyadenosine in single-stranded DNA + 2-oxoglutarate + O2 = a 2'-deoxyadenosine in single-stranded DNA + formaldehyde + succinate + CO2 + H(+) (RHEA:70447)

Enzymes curated in Swiss-Prot (14 proteins, 9 organisms):
- Escherichia coli (strain K12): alkB, Alpha-ketoglutarate-dependent dioxygenase AlkB (P05050; experimental; PMID:12226668, PMID:20084272, PMID:21068844)
- Homo sapiens (Human): ALKBH1, Nucleic acid dioxygenase ALKBH1 (Q13686; curator inference; PMID:18603530); ALKBH2, DNA oxidative demethylase ALKBH2 (Q6NS38; physiological direction left-to-right; experimental; PMID:12486230, PMID:16174769, PMID:18432238, PMID:20714506, PMID:22659876); ALKBH3, Alpha-ketoglutarate-dependent dioxygenase alkB homolog 3 (Q96Q83; physiological direction left-to-right; experimental; PMID:12486230, PMID:16174769, PMID:16858410, PMID:20714506, PMID:22055184)
- Mus musculus (Mouse): Alkbh1, Nucleic acid dioxygenase ALKBH1 (P0CB42; by similarity); Alkbh2, DNA oxidative demethylase ALKBH2 (Q6P6J4; physiological direction left-to-right; experimental; PMID:16174769, PMID:16642038, PMID:18519673); Alkbh3, Alpha-ketoglutarate-dependent dioxygenase alkB homolog 3 (Q8K1E6; physiological direction left-to-right; experimental; PMID:16174769)
- Arabidopsis thaliana (Mouse-ear cress): ALKBH2, DNA oxidative demethylase ALKBH2 (Q9SIE0)
- Bos taurus (Bovine): ALKBH3, Alpha-ketoglutarate-dependent dioxygenase alkB homolog 3 (Q32L00; physiological direction left-to-right; by similarity); ALKBH2, DNA oxidative demethylase ALKBH2 (Q58DM4; physiological direction left-to-right; by similarity)
- Caulobacter vibrioides (strain ATCC 19089 / CIP 103742 / CB 15) (Caulobacter crescentus): alkB, Alpha-ketoglutarate-dependent dioxygenase AlkB homolog (P0CAT7)
- Caulobacter vibrioides (strain NA1000 / CB15N) (Caulobacter crescentus): alkB, Alpha-ketoglutarate-dependent dioxygenase AlkB homolog (B8GWW6)
- Rattus norvegicus (Rat): Alkbh3, Alpha-ketoglutarate-dependent dioxygenase alkB homolog 3 (Q5XIC8; physiological direction left-to-right; by similarity)
- Salmonella typhimurium (strain LT2 / SGSC1412 / ATCC 700720): alkB, Alpha-ketoglutarate-dependent dioxygenase AlkB (P37462)

Literature: PMID:21068844, PMID:20084272, PMID:19852088, PMID:12226668
